A KEGG ortholog group

[Reactions catalysed]
  N-Acetylornithine + 2-Oxoglutarate <=> N-Acetyl-L-glutamate 5-semialdehyde + L-Glutamate (R02283)

[Pathways]
  Arginine biosynthesis (map00220)
  Metabolic pathways (map01100)
  Biosynthesis of secondary metabolites (map01110)
  2-Oxocarboxylic acid metabolism (map01210)
  Biosynthesis of amino acids (map01230)

[Modules]
  Ornithine biosynthesis, glutamate => ornithine (M00028)

[Functional classification]
  KEGG Orthology (KO) > Brite Hierarchies > Protein families: metabolism > Amino acid related enzymes
  Enzymes > 2. Transferases > 2.6  Transferring nitrogenous groups > 2.6.1  Transaminases > 2.6.1.11  acetylornithine transaminase
  Amino acid related enzymes > Aminotransferase (transaminase) > Class III

This ortholog is acetylornithine aminotransferase.
KEGG ortholog K00818
Symbol: argD
EC: 2.6.1.11

[Genes in model organisms]
  Saccharomyces cerevisiae (budding yeast): ARG8
  Arabidopsis thaliana (thale cress): WIN1
  Schizosaccharomyces pombe (fission yeast): arg1
  Oryza sativa japonica (Japanese rice): 4337697, 4343164

[Cross-references]
  COG: COG0160 COG4992
  GO: 0003992

[References]
  Fremont N et al. The Arabidopsis TUMOR PRONE5 gene encodes an acetylornithine aminotransferase required for arginine biosynthesis and root meristem maintenance in blue light. Plant Physiol 161:1127-40 (2013) doi:10.1104/pp.112.210583
